MNXR187540: reaction in the MetaNetX namespace

Reaction: 2 H(+) (MNXM1) + 2 Reduced-ferredoxins (MNXM681091) + O2 (MNXM735438) + 1-18:2-2-18:2-digalactosyldiacylglycerol (MNXM9563) = 2 Oxidized-ferredoxins (MNXM588581) + 1-18:3-2-18:2-digalactosyldiacylglycerol (MNXM9571) + 2 H2O (WATER)
Mass and charge balanced.
Compounds:
- H(+) (MNXM1; mnx:PROTON), H, charge 1, SMILES [H+]
- Reduced-ferredoxins (MNXM681091; seedM:cpd28082), Fe2S2*8, charge 5, SMILES [*][*][Fe+2]1([*][*])S[Fe+3]([*][*])([*][*])S1
- O2 (MNXM735438; chebi:15379), O2, charge 0, SMILES O=O
- 1-18:2-2-18:2-digalactosyldiacylglycerol (MNXM9563; metacycM:CPD-8082), C51H88O15, charge 0, SMILES CCCCC/C=C\C/C=C\CCCCCCCC(=O)OC[C@H](CO[C@@H]1O[C@H](CO[C@@H]2O[C@H](CO)[C@H](O)[C@H](O)[C@H]2O)[C@H](O)[C@H](O)[C@H]1O)OC(=O)CCCCCCC/C=C\C/C=C\CCCCC
- Oxidized-ferredoxins (MNXM588581; seedM:cpd27757), Fe2S2*8, charge 6, SMILES [*][*][Fe+3]1([*][*])S[Fe+3]([*][*])([*][*])S1
- 1-18:3-2-18:2-digalactosyldiacylglycerol (MNXM9571; metacycM:CPD-8084), C51H86O15, charge 0, SMILES CC/C=C\C/C=C\C/C=C/CCCCCCCC(=O)OC[C@H](CO[C@@H]1O[C@H](CO[C@@H]2O[C@H](CO)[C@H](O)[C@H](O)[C@H]2O)[C@H](O)[C@H](O)[C@H]1O)OC(=O)CCCCCCC/C=C\C/C=C\CCCCC
- H2O (WATER; mnx:WATER), H2O, charge 0, SMILES [H]O[H]

The same reaction in each source database:
- ModelSEED rxn47611: O2 + 2 H+ + 1,2-(9Z,12Z-octadecadienoyl)-3-O-[alpha-D-galactosyl-(1->6)-O-beta-D-galactosyl]-sn-glycerol + 2 Reduced-ferredoxins = 2 H2O + 1-18:3-2-18:2-digalactosyldiacylglycerol + 2 Oxidized-ferredoxins
